a (3R)-3-hydroxy-15-methylhexanoyl-[acp] (cpd48909) in ModelSEED biochemistry

formula C28H53N2O9PRS, charge -2; SMILES *[NH2+][C@@H](COP(=O)([O-])OCC(C)(C)[C@@H](O)C(=O)NCCC(=O)NCCSC(=O)C[C@H](O)CCCCCCCCCCCC(C)C)C(*)=O

MetaCyc R-3-hydroxy15-methylhexadecanoyl-ACPs

Consumed in:
- UDP-3-O-[(3R)-3-hydroxy-13-methyltetradecanoyl]-alpha-D-glucosamine + a (3R)-3-hydroxy-15-methylhexanoyl-[acp] <=> ACP + UDP-2-N-[(3R)-3-hydroxy-15-methylhexadecanoyl]-3-O-[(3R)-3-hydroxy-13-methyltetradecanoyl]-alpha-D-glucosamine (rxn57668)
- UDP-3-O-[(3R)-3-hydroxy-hexadecanoyl]-alpha-D-glucosamine + a (3R)-3-hydroxy-15-methylhexanoyl-[acp] <=> ACP + UDP-2-N-[(3R)-3-hydroxy-16-methylhexadecanoyl]-3-O-[(3R)-3-hydroxyhexadecanoyl]-alpha-D-glucosamine (rxn58234)